Causal activity model. Organism: Mus musculus.

1. activity of Lnclep [direct assay: PMID 29519872]
   is causally upstream of or within cellular response to insulin stimulus [direct assay: PMID 29519872]

2. activity of Lnclep [mutant phenotype: PMID 29519872]
   is causally upstream of or within, positive effect (+) white fat cell differentiation [mutant phenotype: PMID 29519872]

3. promoter-specific chromatin binding, enabled by Med1 [direct assay: PMID 29519872]
   part of: transcription by RNA polymerase II [PMID 29519872]

4. transcription by RNA polymerase II
   is causally upstream of step 6 (Lnclep activity) [author statement supported by traceable reference: PMID 29519872]; step 5 (Lep activity) [author statement supported by traceable reference: PMID 29519872]

5. activity of Lep [direct assay: PMID 29519872]
   is causally upstream of or within cellular response to insulin stimulus [direct assay: PMID 29519872]

6. activity of Lnclep [mutant phenotype: PMID 29519872]
   is causally upstream of or within step 7 (gene expression) [mutant phenotype: PMID 29519872]

7. gene expression
   input: Lep [PMID 29519872]

8. promoter-specific chromatin binding, enabled by Pparg [direct assay: PMID 29519872]

Gene products: Lep, Lnclep, Med1, Pparg

Model: Lnclep PMID:29519872